Lipid IV(A) biosynthesis in Helicobacter pylori (strain DSM 105292 / G27)

Class: Glycolipid biosynthesis

Sub-pathway: lipid IV(A) from (3R)-3-hydroxytetradecanoyl-[acyl-carrier-protein] and UDP-N-acetyl-alpha-D-glucosamine
Step 1 of 6: Acyl-[acyl-carrier-protein]--UDP-N-acetylglucosamine O-acyltransferase, gene lpxA (HPG27_1320), UniProt B5Z919, EC 2.3.1.129
  a (3R)-hydroxyacyl-[ACP] + UDP-N-acetyl-alpha-D-glucosamine = a UDP-3-O-[(3R)-3-hydroxyacyl]-N-acetyl-alpha-D-glucosamine + holo-[ACP] [RHEA:67812]
  Location: Cytoplasm
  Function: Involved in the biosynthesis of lipid A, a phosphorylated glycolipid that anchors the lipopolysaccharide to the outer membrane of the cell.
  Evidence for the pathway: by sequence model
